SWI/SNF-related matrix-associated actin-dependent regulator of chromatin subfamily B member 1 (gene SMARCB1, UniProt Q5BIN2, BMDBP02574)

Organism: Bos taurus
Type: enzyme
General function: Involved in cell cycle
Specific function: Core component of the BAF (SWI/SNF) complex. This ATP-dependent chromatin-remodeling complex plays important roles in cell proliferation and differentiation, in cellular antiviral activities and inhibition of tumor formation. The BAF complex is able to create a stable, altered form of chromatin that constrains fewer negative supercoils than normal. This change in supercoiling would be due to the conversion of up to one-half of the nucleosomes on polynucleosomal arrays into asymmetric structures, termed altosomes, each composed of 2 histones octamers. Stimulates in vitro the remodeling activity of SMARCA4/BRG1/BAF190A. Plays a key role in cell-cycle control and causes cell cycle arrest in G0/G1. Belongs to the neural progenitors-specific chromatin remodeling complex (npBAF complex) and the neuron-specific chromatin remodeling complex (nBAF complex). During neural development a switch from a stem/progenitor to a postmitotic chromatin remodeling mechanism occurs as neurons exit the cell cycle and become committed to their adult state. The transition from proliferating neural stem/progenitor cells to postmitotic neurons requires a switch in subunit composition of the npBAF and nBAF complexes. As neural progenitors exit mitosis and differentiate into neurons, npBAF complexes which contain ACTL6A/BAF53A and PHF10/BAF45A, are exchanged for homologous alternative ACTL6B/BAF53B and DPF1/BAF45B or DPF3/BAF45C subunits in neuron-specific complexes (nBAF). The npBAF complex is essential for the self-renewal/proliferative capacity of the multipotent neural stem cells. The nBAF complex along with CREST plays a role regulating the activity of genes essential for dendrite growth (By similarity).

Associated metabolites:
24,25-Dihydroxyvitamin D